Relations of Homo sapiens KLHDC4 in Comparative Toxicogenomics Database, through Pathway Commons
This database curates links between chemicals and genes. Its gene-to-gene pairs are inferred by rule, often only because both genes are linked to the same chemical, so the cited papers may not show a direct effect.

KLHDC4 has its expression controlled by INS [PMID 28628672].
KLHDC4 is affected by 2-methylcholine [PMID 21179406]; 2-palmitoylglycerol [PMID 37199045]; 3-isobutyl-1-methyl-7H-xanthine [PMID 28628672]; 4,4'-sulfonyldiphenol [PMID 28628672, 31601247]; Arsenic [PMID 25304211]; CGP 52608 [PMID 28238834]; FR900359 [PMID 37730182]; acrolein [PMID 32699268, 32845096]; all-trans-retinoic acid [PMID 33167477]; alpha-pinene [PMID 32699268]; aristolochic acid A [PMID 33212167]; benzene [PMID 19162166]; benzo[a]pyrene [PMID 27901495]; bisphenol A [PMID 31601247]; butanal [PMID 26079696]; caffeine [PMID 35688186]; coumarin [PMID 35688186]; cyclosporin A [PMID 25562108]; dexamethasone [PMID 28628672]; doxorubicin [PMID 29803840]; formaldehyde [PMID 23649840]; fulvestrant [PMID 31601247]; indometacin [PMID 28628672]; isotretinoin [PMID 20436886]; ozone [PMID 32699268, 32845096].
KLHDC4 is affected by ribonucleotide; sodium arsenite [PMID 30528433]; testosterone [PMID 33359661]; valproic acid [PMID 29154799]; volatile organic compound [PMID 32699268].
KLHDC4 is in a complex with RORA.